Automatic matches of the figure's words to Homo sapiens gene names (unchecked): CCR2, STAT1, FSCN1, HERC6, XAF1

Caption: Proposed mechanisms. CVC alleviates liver fibrosis by inhibiting hepatic infiltration of FSCN1+ macrophages and HERC6+ neutrophils. CVC can transcriptionally inhibit Xaf1, Slfn4, Slfn8, Ifi213, and Il1β by inactivating the STAT1, NFκB, and ERK signaling pathways
Paper: C-C motif chemokine receptor 2 inhibition reduces liver fibrosis by restoring the immune cell landscape. Yangkun Guo, et al. Int J Biol Sci. 2023;19(8). PMC10197881, F9
Pathway figure: Proposed mechanisms
